COG1 (Homo sapiens): relations recorded in Comparative Toxicogenomics Database

COG1 is affected by 2,4,6-tribromophenol [PMID 31675489]; 2,4-dibromophenyl 2,4,6-tribromophenyl ether [PMID 31675489]; 3,3',5,5'-tetrabromobisphenol A [PMID 31675489]; 4,4'-sulfonyldiphenol [PMID 31601247]; Arsenic [PMID 25304211]; FR900359 [PMID 37730182]; N(alpha)-methyl-L-tryptophan [PMID 31054353]; aflatoxin B1 [PMID 22100608]; aristolochic acid A [PMID 33212167]; benzo[a]pyrene [PMID 27901495]; bisphenol A [PMID 31675489]; copper(II) sulfate [PMID 19549813]; coumarin [PMID 35688186]; crocidolite asbestos [PMID 29523930]; cyclosporin A [PMID 20106945]; decabromodiphenyl ether [PMID 31675489]; doxorubicin [PMID 29803840]; ethyl methanesulfonate [PMID 23649840]; ivermectin [PMID 32959892]; sunitinib [PMID 31533062]; temozolomide [PMID 31758290]; thapsigargin [PMID 22378314]; urethane [PMID 28818685]; valproic acid [PMID 25979313, 29154799, 29501571].